MNXR185388: 2-hydroxyisoflavanone synthase

Reaction: (2R,3S)-2,4',5,7-tetrahydroxyisoflavanone + Flavin + H2O = Reduced flavin + O2 + (2S)-naringenin
Not balanced or not checked.
EC numbers: 1.14.14.87 (2-hydroxyisoflavanone synthase)

The same reaction in each source database:
- ModelSEED rxn43815: O2 + Naringenin + Reduced flavin = H2O + H+ + 2-Hydroxy-2,3-dihydrogenistein + Flavin
